The Maintenance of Mitochondrial Morphology (MMM) Family (TC 9.A.58)

Transporter Classification Database family. Class 9: Incompletely Characterized Transport Systems; subclass 9.A: Recognized transporters of unknown biochemical mechanism.

The MMM proteins are components of ERMES/MDM complexes, which serve as a molecular tethers to interconnect the endoplasmic reticulum and mitochondria. Components of this complex are involved in the control of mitochondrial shape and protein biogenesis and may function in phospholipid exchange. The MDM12-MMM1 subcomplex functions in the major beta-barrel assembly pathway that is responsible for biogenesis of all outer membrane beta-barrel proteins, and acts in a late step after the SAM complex. The MDM10-MDM12-MMM1 subcomplex further acts in the TOM40-specific pathway after the action of the MDM12-MMM1 complex. These complexes are essential for establishing and maintaining the structure of mitochondria and for the maintenance of mtDNA nucleoids (Burgess et al. 1994; Boldogh et al. 1998; Hobbs et al. 2001; Meisinger et al. 2007). These proteins are believed to be members of the TULIP superfamily (see also TC# 1.C.40 and 9.A.57) (Alva and Lupas 2016).